Lipid-lowering effect of flavonoids hindering autophagic and LOX-related pathways
Flavonoids: A treasure house of prospective pharmacological potentials. Hasin Hasnat, et al. Heliyon. 2024 Mar 30;10(6). PMC10944245, F11

Lipid-lowering effect of flavonoids hindering autophagic and LOX-related pathways. Flavonoids interfere with LOX-1 (Lectin-like oxidized low density lipoprotein receptor 1) resulting in reduction of low density lipoprotein. They also increase activity of autophagic process which helps to inhibit fat cells

Possible Homo sapiens genes, matched automatically to the figure's text: OLR1, CYBA, CYBB, DUOX1, DUOX2, NCF1, NCF2, NCF4, NOX1, NOX3, NOX4, NOX5, RAC1, DECR1, SOD1, SOD2, SOD3, SREBF2, FAS, FASN, ACACA, BMS1, ACACB, HMGA1, TG, PPARA, HSD11B1, ALB, APOA1, APOA2, APOE, CLU
